Characterised fungal biosynthetic genes: arthripenoids (FunBGCs)

Organism: Arthrinium sp. NF2194

Genes, in cluster order
- atnD (AYO60877.1): transcription factor AtnD